ModelSEED biochemistry: reactions without an EC number (Primary Database) (part 51 of 108)

21104 reactions.

O2 + Donor-H2 + 4-amino-L-phenylalanyl-[peptidyl-carrier protein] <=> H2O + Sulfur-Acceptors + (2R)-2-(4-aminophenyl)-L-seryl-[peptidyl-carrier protein]
  22684, rxn49496; Rhea 22684, 22685, 22686, 22687; not balanced as written (CPDFORMERROR)
O2 + 2 H+ + Androstenedione + Donor-H2 <=> H2O + Testololactone + Sulfur-Acceptors
  22696, rxn49497; Rhea 22696, 22697, 22698, 22699; not balanced as written (CI:-2)
O2 + Gibberellin A12 aldehyde + reduced [NADPH--hemoprotein reductase] <=> H2O + 2 H+ + Gibberellin A12 + oxidized [NADPH--hemoprotein reductase]
  22700, rxn49498; Rhea 22700, 22701, 22702, 22703; not balanced as written (CPDFORMERROR)
H2O + S-Acylglutathione <=> GSH + a carboxylate
  22708, rxn49499; Rhea 22708, 22709, 22710, 22711
O2 + Cholesterol + reduced [NADPH--hemoprotein reductase] <=> H2O + H+ + Cerebrosterol + oxidized [NADPH--hemoprotein reductase]
  22716, rxn49500; Rhea 22716, 22717, 22718, 22719; not balanced as written (CPDFORMERROR)
ATP + L-histidyl-[protein] <=> ADP + H+ + N(pros)-phospho-L-histidyl-[protein]
  22720, rxn49501; Rhea 22720, 22721, 22722, 22723; not balanced as written (CPDFORMERROR)
ATP + D-hexose <=> ADP + H+ + D-hexose 6-phosphate
  22740, rxn49502; Rhea 22740, 22741, 22742, 22743; not balanced as written (CPDFORMERROR)
S-Adenosyl-L-methionine + a 5'-end (N(7)-methyl 5'-triphosphoguanosine)-(2'-O-methyladenosine) in mRNA <=> S-Adenosyl-homocysteine + H+ + a 5'-end (N(7)-methyl 5'-triphosphoguanosine)-(N(6),2'-O-dimethyladenosine) in mRNA
  22744, rxn49503; Rhea 22744, 22745, 22746, 22747; not balanced as written (CPDFORMERROR)
H2O + Uracil + Sulfur-Acceptors <=> 3 H+ + Malonylurea + Donor-H2
  22752, rxn49504; Rhea 22752, 22753, 22754, 22755; not balanced as written (CI:2)
O2 + Cypridina luciferin <=> CO2 + Oxidized Cypridina luciferin + Sulfur-Acceptors
  22760, rxn49505; Rhea 22760, 22761, 22762, 22763; not balanced as written (MI:R:1)
ATP + D-hamamelose <=> ADP + H+ + D-hamamelose 2'-phosphate
  22796, rxn49506; dG'0 -2.6 +/- 0.4 kcal/mol (eQuilibrator); Rhea 22796, 22797, 22798, 22799
Cycloeucalenol <=> obtusifoliol
  22800, rxn49507; Rhea 22800, 22801, 22802, 22803
alpha-D-Xylose <=> alpha-D-xylulofuranose
  22816, rxn49508; dG'0 1.0 +/- 0.3 kcal/mol (openTECR); MetaCyc XYLISOM-RXN; Rhea 22816, 22817, 22818, 22819
UDP-xylose + 3-O-[alpha-D-xylosyl-(1->3)-beta-D-glucosyl]-L-seryl-[EGF-like domain protein] <=> UDP + H+ + 3-O-[alpha-D-xylosyl-(1->3)-alpha-D-xylosyl-(1->3)-beta-D-glucosyl]-L-seryl-[EGF-like domain protein]
  22820, rxn49509; Rhea 22820, 22821, 22822, 22823; not balanced as written (CPDFORMERROR)
H+ + Malonyl-acyl-carrierprotein- + Long-Chain-Acyl-ACPs <=> CO2 + ACP + 3-Oxoacyl-[acyl-carrier protein]
  22836, rxn49510; Rhea 22836, 22837, 22838, 22839; not balanced as written (MI:C:-26/H:-50/N:-3/O:-8/P:-1/R:-1|CI:-1)
O2 + 4-Dimethylallylglycinol + reduced [NADPH--hemoprotein reductase] <=> 2 H2O + H+ + Glyceollin + oxidized [NADPH--hemoprotein reductase]
  22844, rxn49511; Rhea 22844, 22845, 22846, 22847; not balanced as written (CPDFORMERROR)
NAD + (3S)-hydroxyoctanedioyl-CoA <=> NADH + H+ + 3-oxooctanedioyl-CoA
  22848, rxn49512; dG'0 6.4 +/- 0.3 kcal/mol (eQuilibrator); Rhea 22848, 22849, 22850, 22851
O2 + 2-Oxoglutarate + L-prolyl-[collagen] <=> CO2 + Succinate + trans-3-hydroxy-L-prolyl-[collagen]
  22872, rxn49513; Rhea 22872, 22873, 22874, 22875; not balanced as written (CPDFORMERROR)
2 NADPH + Acetyl-CoA + 2 H+ + Malonyl-CoA <=> H2O + 2 NADP + CoA + CO2 + C26-CoA
  22896, rxn49514; Rhea 22896, 22897, 22898, 22899; not balanced as written (MI:C:-3/H:-6/R:1|CI:1)
O2 + (-)-Kaur-16-en-7beta-ol-19-oic acid + reduced [NADPH--hemoprotein reductase] <=> 2 H2O + H+ + Gibberellin A12 aldehyde + oxidized [NADPH--hemoprotein reductase]
  22904, rxn49515; Rhea 22904, 22905, 22906, 22907; not balanced as written (CPDFORMERROR)
O2 + octanedioyl-CoA => H2O2 + (2E)-octenedioyl-CoA
  22952, rxn49516; Rhea 22952, 22953, 22954, 22955
O2 + 2 H+ + 1-(1,2-saturated alkyl)-2-acyl-sn-glycero-3-phosphoethanolamine + 2 Fe(II)-[cytochrome b5] <=> 2 H2O + 1-O-(1Z-alkenyl)-2-acyl-sn-glycero-3-phosphoethanolamine + 2 Fe(III)-[cytochrome b5]
  22956, rxn49517; Rhea 22956, 22957, 22958, 22959; not balanced as written (CPDFORMERROR)
O2 + Formononetin + reduced [NADPH--hemoprotein reductase] <=> H2O + H+ + Calycosin + oxidized [NADPH--hemoprotein reductase]
  22960, rxn49518; Rhea 22960, 22961, 22962, 22963; not balanced as written (CPDFORMERROR)
ATP + CoA + 3alpha,7alpha,12alpha-Trihydroxy-5beta-cholestanate <=> PPi + AMP + (25R)-3alpha,7alpha,12alpha-trihydroxy-5beta-cholestan-26-oyl-CoA
  22976, rxn49519; dG'0 -2.8 +/- 0.4 kcal/mol (eQuilibrator); Rhea 22976, 22977, 22978, 22979
L-asparaginyl-[protein] + a dolichyl diphosphooligosaccharide <=> H+ + Dolichyl diphosphate + N(4)-(oligosaccharide-(1->4)-N-acetyl-beta-D-glucosaminyl-(1->4)-N-acetyl-beta-D-glucosaminyl)-L-asparaginy-[protein]
  22980, rxn49520; Rhea 22980, 22981, 22982, 22983; not balanced as written (CPDFORMERROR)
H2O2 + L-Ascorbate + H+ => 2 H2O + L-dehydroascorbate
  22996, rxn49521; Rhea 22996, 22997, 22998, 22999
UDP-N-acetylglucosamine + a neolactoside nLc4Cer(d18:1(4E)) <=> UDP + H+ + N-ACETYL-D-GLUCOSAMINYL-13-BETA-D-GALAC
  23004, rxn49522; Rhea 23004, 23005, 23006, 23007
Malonyl-acyl-carrierprotein- + N(6)-biotinyl-L-lysyl-[protein] <=> Acetyl-ACP + N(6)-carboxybiotinyl-L-lysyl-[protein]
  23028, rxn49523; Rhea 23028, 23029, 23030, 23031; not balanced as written (CPDFORMERROR)
ATP + L-seryl-[pyruvate dehydrogenase E1 alpha subunit] <=> ADP + H+ + O-phospho-L-seryl-[pyruvate dehydrogenase E1 alpha subunit]
  23052, rxn49524; Rhea 23052, 23053, 23054, 23055; not balanced as written (CPDFORMERROR)
O2 + FMNH2 + Alkanesulfonate <=> H2O + FMN + Sulfite + an_aldehyde
  23064, rxn49525; Rhea 23064, 23065, 23066, 23067
3 H2O + H2S + 6 oxidized [2Fe-2S]-[ferredoxin] <=> 7 H+ + Sulfite + 6 reduced [2Fe-2S]-[ferredoxin]
  23132, rxn49526; Rhea 23132, 23133, 23134, 23135; not balanced as written (CPDFORMERROR)
S-Adenosyl-L-methionine + Aralkylamine <=> S-Adenosyl-homocysteine + H+ + Methylated amine
  23136, rxn49527; Rhea 23136, 23137, 23138, 23139
NADH + H+ + a ubiquinone <=> NAD + a ubiquinol
  23152, rxn49528; Rhea 23152, 23153, 23154, 23155; not balanced as written (CPDFORMERROR)
UDP-glucose + a 7-O-hydroxy-flavonol <=> UDP + a flavonol 7-O-beta-D-glucoside
  23164, rxn49529; Rhea 23164, 23165, 23166, 23167
ATP + L-seryl-[3-hydroxy-3-methylglutaryl-coenzyme A reductase] <=> ADP + H+ + O-phospho-L-seryl-[3-hydroxy-3-methylglutaryl-coenzyme A reductase]
  23172, rxn49530; Rhea 23172, 23173, 23174, 23175; not balanced as written (CPDFORMERROR)
O2 + Secondary alcohol <=> H2O2 + a ketone
  23180, rxn49531; Rhea 23180, 23181, 23182, 23183
Hydrazine + 4 Fe(III)-[cytochrome c] <=> 4 H+ + N2 + 4 Fe(II)-[cytochrome c]
  23232, rxn49532; Rhea 23232, 23233, 23234, 23235; not balanced as written (CPDFORMERROR)
H2O + [protein]-L-glutamate 5-O-methyl ester <=> H+ + Methanol + L-glutamyl-[protein]
  23236, rxn49533; Rhea 23236, 23237, 23238, 23239; not balanced as written (CPDFORMERROR)
H2O + 2'-Deoxyribonucleoside diphosphate + trdox <=> NDP + thioredoxin-dithiol
  23252, rxn49534; Rhea 23252, 23253, 23254, 23255; not balanced as written (CPDFORMERROR)
aceneuramate <=> Pyruvate + N-acetyl-D-mannosamine
  23296, rxn49535; dG'0 2.7 +/- 0.3 kcal/mol (eQuilibrator); Rhea 23296, 23297, 23298, 23299
NAD + 2-phospho-ligated-tRNA <=> Nicotinamide + ADP-ribose 1'',2''-phosphate + mature-tRNA
  23324, rxn49536; Rhea 23324, 23325, 23326, 23327; not balanced as written (CPDFORMERROR)
O2 + a 9-cis-epoxycarotenoid <=> Xanthoxin + a 12'-apo-carotenal
  23328, rxn49537; Rhea 23328, 23329, 23330, 23331
H2O + a purine D-ribonucleoside <=> D-Ribose + a purine nucleobase
  23344, rxn49538; Rhea 23344, 23345, 23346, 23347
ATP + L-seryl-[rhodopsin] <=> ADP + H+ + O-phospho-L-seryl-[rhodopsin]
  23356, rxn49539; Rhea 23356, 23357, 23358, 23359; not balanced as written (CPDFORMERROR)
UDP-glucose + L-tyrosyl-[glycogenin] <=> UDP + H+ + alpha-D-glucosyl-L-tyrosyl-[glycogenin]
  23360, rxn49540; Rhea 23360, 23361, 23362, 23363; not balanced as written (CPDFORMERROR)
UDP-N-acetylglucosamine + N-acetyl-alpha-D-glucosaminyl-diphosphodolichol <=> UDP + H+ + Chitobiosyldiphosphodolichol
  23380, rxn49541; Rhea 23380, 23381, 23382, 23383; not balanced as written (CPDFORMERROR)
ATP + hygromycin B <=> ADP + H+ + 7''-O-phosphohygromycin B
  23388, rxn49542; dG'0 -0.3 +/- 0.4 kcal/mol (eQuilibrator); Rhea 23388, 23389, 23390, 23391
RNA(N) <=> H+ + a ribonucleoside 5'-phosphate
  23392, rxn49543; Rhea 23392, 23393, 23394, 23395; not balanced as written (CPDFORMERROR)
O2 + 7,8-Dihydroxykynurenate => H+ + 5-(3-carboxy-3-oxoprop-1-en-1-yl)-4,6-dihydroxypyridine-2-carboxylate
  23400, rxn49544; Rhea 23400, 23401, 23402, 23403
NADP + precorrin-6B <=> NADPH + H+ + Precorrin 6A
  23408, rxn49545; Rhea 23408, 23409, 23410, 23411
UDPglucuronate + 3-O-(beta-D-GalNAc-(1->4)-beta-D-GlcA-(1->3)-beta-D-Gal-(1->3)-beta-D-Gal-(1->4)-beta-D-Xyl)-L-seryl-[protein] <=> UDP + H+ + 3-O-(beta-D-GlcA-(1->3)-beta-D-GalNAc-(1->4)-beta-D-GlcA-(1->3)-beta-D-Gal-(1->3)-beta-D-Gal-(1->4)-beta-D-Xyl)-L-seryl-[protein]
  23428, rxn49546; Rhea 23428, 23429, 23430, 23431; not balanced as written (CPDFORMERROR)
O2 + Limonene + reduced [NADPH--hemoprotein reductase] <=> H2O + H+ + Perillyl alcohol + oxidized [NADPH--hemoprotein reductase]
  23432, rxn49547; Rhea 23432, 23433, 23434, 23435; not balanced as written (CPDFORMERROR)
H2O + 2,5-Diamino-6-(5'-phosphoribosylamino)-4-pyrimidineone <=> ribose-5-phosphate + 2,5,6-triamino-4-hydroxypyrimidine
  23436, rxn49548; Rhea 23436, 23437, 23438, 23439
O2 + 2 H+ + Linoleate + Donor-H2 <=> 2 H2O + Crepenynate + Sulfur-Acceptors
  23456, rxn49549; Rhea 23456, 23457, 23458, 23459; not balanced as written (CI:-2)
UDP-GalNAc + 3-O-(beta-D-GlcA-(1->3)-beta-D-Gal-(1->3)-beta-D-Gal-(1->4)-beta-D-Xyl)-L-seryl-[protein] <=> UDP + H+ + 3-O-(beta-D-GalNAc-(1->4)-beta-D-GlcA-(1->3)-beta-D-Gal-(1->3)-beta-D-Gal-(1->4)-beta-D-Xyl)-L-seryl-[protein]
  23464, rxn49550; Rhea 23464, 23465, 23466, 23467; not balanced as written (CPDFORMERROR)
CELB + Sulfur-Acceptors <=> 2 H+ + Cellobiose-1,5-lactone + Donor-H2
  23484, rxn49551; Rhea 23484, 23485, 23486, 23487; not balanced as written (CI:2)
H2O + NAD + N(6)-propanoyl-L-lysyl-[protein] <=> Nicotinamide + 3''-O-propanoyl-ADP-D-ribose + L-lysyl-[protein]
  23500, rxn49552; Rhea 23500, 23501, 23502, 23503; not balanced as written (CPDFORMERROR)
Alcohol + trans-Cinnamoyl beta-D-glucoside <=> beta-D-Glucose + an alkyl cinnamate
  23524, rxn49553; Rhea 23524, 23525, 23526, 23527
S-Adenosyl-L-methionine + guanosine(966) in 16S rRNA <=> S-Adenosyl-homocysteine + H+ + N(2)-methylguanosine(966) in 16S rRNA
  23548, rxn49554; Rhea 23548, 23549, 23550, 23551; not balanced as written (CPDFORMERROR)
(2E)-Decenoyl-[acp] <=> (3Z)-decenoyl-[ACP]
  23568, rxn49555; Rhea 23568, 23569, 23570, 23571; not balanced as written (CPDFORMERROR)
O2 + (S)-N-Methylcoclaurine + (R)-N-Methylcoclaurine + reduced [NADPH--hemoprotein reductase] <=> 2 H2O + H+ + Berbamunine + oxidized [NADPH--hemoprotein reductase]
  23576, rxn49556; Rhea 23576, 23577, 23578, 23579; not balanced as written (CPDFORMERROR)
NADP + a 5,6-dihydrouridine in tRNA <=> NADPH + H+ + a uridine in tRNA
  23624, rxn49557; Rhea 23624, 23625, 23626, 23627; not balanced as written (CPDFORMERROR)
O2 + L-Ascorbate + H+ + 1-Aminocyclopropane-1-carboxylate => 2 H2O + CO2 + HCN + Ethylene + L-dehydroascorbate
  23640, rxn49558; Rhea 23640, 23641, 23642, 23643
O2 + Lithocholate + reduced [NADPH--hemoprotein reductase] <=> H2O + H+ + Hyodeoxycholate + oxidized [NADPH--hemoprotein reductase]
  23644, rxn49559; Rhea 23644, 23645, 23646, 23647; not balanced as written (CPDFORMERROR)
N-terminal L-glutaminyl-[peptide] <=> NH3 + N-terminal 5-oxo-L-prolyl-[peptide]
  23652, rxn49560; Rhea 23652, 23653, 23654, 23655; not balanced as written (CPDFORMERROR)
H2O + 4-imidazolone-5-propanoate <=> N-Formimino-L-glutamate
  23660, rxn49561; Rhea 23660, 23661, 23662, 23663
Sulfur-Acceptors + a (2R)-2-hydroxycarboxylate <=> 3 H+ + Donor-H2 + a 2-oxocarboxylate
  23664, rxn49562; Rhea 23664, 23665, 23666, 23667; not balanced as written (CI:2)
Quinate + a_quinone <=> 5-Dehydroquinate + a quinol
  23672, rxn49563; Rhea 23672, 23673, 23674, 23675
O2 + (S)-N-Methylcanadine + reduced [NADPH--hemoprotein reductase] <=> H2O + 2 H+ + Allocryptopine + oxidized [NADPH--hemoprotein reductase]
  23684, rxn49564; Rhea 23684, 23685, 23686, 23687; not balanced as written (CPDFORMERROR)
4 H2O + GTP => 2 Phosphate + Formate + 3 H+ + 2,5-Diamino-6-(5'-phosphoribosylamino)-4-pyrimidineone
  23704, rxn49565; MetaCyc GTP-CYCLOHYDRO-II-RXN; Rhea 23704, 23705, 23706, 23707
Undecaprenyl-diphospho-N-acetylmuramoyl-(N-acetylglucosamine)-L-alanyl-gamma-D-glutamyl-L-lysyl-D-alanyl-D-alanine + [GlcNAc-(1->4)-Mur2Ac(oyl-L-Ala-gamma-D-Glu-L-Lys-D-Ala-D-Ala)](n)-di-trans,octa-cis-undecaprenyl diphosphate <=> H+ + Bactoprenyl diphosphate + [GlcNAc-(1->4)-Mur2Ac(oyl-L-Ala-gamma-D-Glu-L-Lys-D-Ala-D-Ala)](n+1)-di-trans-octa-cis-undecaprenyl diphosphate
  23708, rxn49566; Rhea 23708, 23709, 23710, 23711; not balanced as written (CPDFORMERROR)
2 O2 + 2 H+ + Arachidonate + Donor-H2 <=> H2O + Prostaglandin H2 + Sulfur-Acceptors
  23728, rxn49567; Rhea 23728, 23729, 23730, 23731; not balanced as written (CI:-2)
ATP + GTP => PPi + pppGp(2'-5')A
  23748, rxn49568; Rhea 23748, 23749, 23750, 23751
ATP + all-trans-undecaprenol <=> ADP + H+ + Undecaprenylphosphate
  23752, rxn49569; dG'0 -2.7 +/- 0.4 kcal/mol (eQuilibrator); Rhea 23752, 23753, 23754, 23755
H+ + H2 + oxidized coenzyme F420-(gamma-L-Glu)(n) <=> reduced coenzyme F420-(gamma-L-Glu)(n)
  23760, rxn49570; Rhea 23760, 23761, 23762, 23763; not balanced as written (CPDFORMERROR)
Sphingoid + C26-CoA <=> CoA + H+ + an N-acylsphing-4-enine
  23768, rxn49571; Rhea 23768, 23769, 23770, 23771
L-Proline + a_quinone <=> H+ + 1-Pyrroline-5-carboxylate + a quinol
  23784, rxn49572; Rhea 23784, 23785, 23786, 23787
ATP + Acetate + holo-[citrate lyase ACP] <=> PPi + AMP + acetyl-[citrate lyase ACP]
  23788, rxn49573; Rhea 23788, 23789, 23790, 23791; not balanced as written (CPDFORMERROR)
H2O + 17-O-Acetylnorajmaline <=> Acetate + H+ + norajmaline
  23796, rxn49574; Rhea 23796, 23797, 23798, 23799
ATP + an N-acyl-D-mannosamine <=> ADP + H+ + an N-acyl-D-mannosamine 6-phosphate
  23832, rxn49575; Rhea 23832, 23833, 23834, 23835
Phosphoenolpyruvate + L-histidyl-[protein] <=> Pyruvate + N(pros)-phospho-L-histidyl-[protein]
  23880, rxn49576; Rhea 23880, 23881, 23882, 23883; not balanced as written (CPDFORMERROR)
ATP + L-Arginine + [L-4-(L-arginin-2-N-yl)aspartate](n)-L-aspartate <=> ADP + Phosphate + H+ + [L-4-(L-arginin-2-N-yl)aspartate](n+1)
  23888, rxn49577; Rhea 23888, 23889, 23890, 23891; not balanced as written (CPDFORMERROR)
alpha-Amino acid + an N-terminal (5-L-glutamyl)-[peptide] <=> 5-L-Glutamyl amino acid + N-terminal L-alpha-aminoacyl-[peptide]
  23904, rxn49578; Rhea 23904, 23905, 23906, 23907; not balanced as written (CPDFORMERROR)
NADP + 2 S-Adenosyl-homocysteine + H+ + 2 methylcob(III)alamin-[methionine synthase] <=> NADPH + 2 S-Adenosyl-L-methionine + 2 cob(II)alamin-[methionine synthase]
  23908, rxn49579; Rhea 23908, 23909, 23910, 23911; not balanced as written (CPDFORMERROR)
pppGp(2'-5')A <=> PPi + Cyclic GMP-AMP
  23924, rxn49580; Rhea 23924, 23925, 23926, 23927
CPD-1062 <=> an N-acyl-D-mannosamine 6-phosphate
  23932, rxn49581; Rhea 23932, 23933, 23934, 23935
UDP-GalNAc + L-seryl-[protein] <=> UDP + H+ + 3-O-[N-acetyl-alpha-D-galactosaminyl]-L-seryl-[protein]
  23956, rxn49582; Rhea 23956, 23957, 23958, 23959; not balanced as written (CPDFORMERROR)
ATP + a 3'-end 3'-phospho-ribonucleotide-RNA <=> PPi + AMP + a 3'-end 2',3'-cyclophospho-ribonucleotide-RNA
  23976, rxn49584; Rhea 23976, 23977, 23978, 23979; not balanced as written (CPDFORMERROR)
1-Alkyl-sn-glycero-3-phosphocholine + an acyl-CoA <=> CoA + 1-O-alkyl-2-acyl-sn-glycero-3-phosphocholine
  23992, rxn49585; Rhea 23992, 23993, 23994, 23995
H2O + NTP <=> PPi + 2 H+ + a ribonucleoside 5'-phosphate
  23996, rxn49586; Rhea 23996, 23997, 23998, 23999
L-cysteinyl-[protein] + a 6-O-methyl-2'-deoxyguanosine in DNA <=> S-methyl-L-cysteinyl-[protein] + a 2'-deoxyguanosine in DNA
  24000, rxn49587; Rhea 24000, 24001, 24002, 24003; not balanced as written (CPDFORMERROR)
H+ + Butyryl-CoA + oxidized [electron-transfer flavoprotein] <=> Crotonyl-CoA + Reduced electron-transferring flavoprotein
  24004, rxn49588; Rhea 24004, 24005, 24006, 24007; not balanced as written (CPDFORMERROR)
Acetyl-CoA + Vellosimine <=> CoA + Vinorine
  24016, rxn49589; Rhea 24016, 24017, 24018, 24019
ATP + H+ + a ribonucleoside 5'-phosphate <=> ADP + NDP
  24036, rxn49590; Rhea 24036, 24037, 24038, 24039
NADPH + 2 oxidized [cytochrome P450] <=> NADP + H+ + 2 reduced [cytochrome P450]
  24040, rxn49591; Rhea 24040, 24041, 24042, 24043; not balanced as written (CPDFORMERROR)
Reduced electron-transferring flavoprotein + a ubiquinone <=> H+ + oxidized [electron-transfer flavoprotein] + a ubiquinol
  24052, rxn49592; Rhea 24052, 24053, 24054, 24055; not balanced as written (CPDFORMERROR)
H2O + a myo-inositol phosphate <=> Phosphate + L-Inositol
  24056, rxn49593; Rhea 24056, 24057, 24058, 24059; not balanced as written (CPDFORMERROR)
O2 + N-Hydroxy-L-tyrosine + reduced [NADPH--hemoprotein reductase] <=> H2O + H+ + N,N-Dihydroxy-L-tyrosine + oxidized [NADPH--hemoprotein reductase]
  24060, rxn49594; Rhea 24060, 24061, 24062, 24063; not balanced as written (CPDFORMERROR)
O2 + 2 H+ + Zeaxanthin + 2 reduced [2Fe-2S]-[ferredoxin] <=> H2O + Antheraxanthin + 2 oxidized [2Fe-2S]-[ferredoxin]
  24084, rxn49595; Rhea 24084, 24085, 24086, 24087; not balanced as written (CPDFORMERROR)
7-Aminomethyl-7-carbaguanine + guanosine(34) in tRNA <=> Guanine + 7-aminomethyl-7-carbaguanosine(34) in tRNA
  24104, rxn49596; Rhea 24104, 24105, 24106, 24107; not balanced as written (CPDFORMERROR)
3-phosphoadenylylsulfate + Aralkylamine <=> Adenosine 3-5-bisphosphate + 2 H+ + Sulfamate
  24136, rxn49597; Rhea 24136, 24137, 24138, 24139
S-Adenosyl-L-methionine + guanosine(2251) in 23S rRNA <=> S-Adenosyl-homocysteine + H+ + 2'-O-methylguanosine(2251) in 23S rRNA
  24140, rxn49598; Rhea 24140, 24141, 24142, 24143; not balanced as written (CPDFORMERROR)
H2O + Glyceraldehyde3-phosphate + 2 oxidized [2Fe-2S]-[ferredoxin] <=> 3 H+ + 3-Phosphoglycerate + 2 reduced [2Fe-2S]-[ferredoxin]
  24148, rxn49599; Rhea 24148, 24149, 24150, 24151; not balanced as written (CPDFORMERROR)
H2O + trdox + L-methionyl-[protein] <=> thioredoxin-dithiol + L-methionyl-(R)-S-oxide-[protein]
  24164, rxn49600; Rhea 24164, 24165, 24166, 24167; not balanced as written (CPDFORMERROR)
UDPglucuronate + 3-O-(beta-D-galactosyl-(1->3)-beta-D-galactosyl-(1->4)-beta-D-xylosyl)-L-seryl-[protein] <=> UDP + H+ + 3-O-(beta-D-GlcA-(1->3)-beta-D-Gal-(1->3)-beta-D-Gal-(1->4)-beta-D-Xyl)-L-seryl-[protein]
  24168, rxn49601; Rhea 24168, 24169, 24170, 24171; not balanced as written (CPDFORMERROR)
3-Oxo-5-Beta-Steroids + Sulfur-Acceptors <=> 2 H+ + 3-Oxo-Delta-4-Steroids + Donor-H2
  24172, rxn49602; Rhea 24172, 24173, 24174, 24175; not balanced as written (CI:2)
ATP + H+ + 2 reduced [2Fe-2S]-[ferredoxin] + [ThiI sulfur-carrier protein]-S-sulfanyl-L-cysteine + a uridine in tRNA <=> PPi + AMP + 2 oxidized [2Fe-2S]-[ferredoxin] + [ThiI sulfur-carrier protein]-L-cysteine + a 4-thiouridine in tRNA
  24176, rxn49603; Rhea 24176, 24177, 24178, 24179; not balanced as written (CPDFORMERROR)
2-hydroxy-2-methylpropanoyl-CoA + L-lysyl-[protein] <=> CoA + H+ + N(6)-(2-hydroxyisobutanoyl)-L-lysyl-[protein]
  24180, rxn49604; Rhea 24180, 24181, 24182, 24183; not balanced as written (CPDFORMERROR)
O2 + Myrcene + reduced [NADPH--hemoprotein reductase] <=> H2O + H+ + (+)-ipsdienol + oxidized [NADPH--hemoprotein reductase]
  24220, rxn49605; Rhea 24220, 24221, 24222, 24223; not balanced as written (CPDFORMERROR)
NADP + (1R,6S)-1,6-dihydroxy-4-methylcyclohexa-2,4-diene-1-carboxylate => NADPH + CO2 + 4-Methylcatechol
  24224, rxn49606; Rhea 24224, 24225, 24226, 24227
NAD + (1R,6S)-1,6-dihydroxy-4-methylcyclohexa-2,4-diene-1-carboxylate => NADH + CO2 + 4-Methylcatechol
  24228, rxn49607; Rhea 24228, 24229, 24230, 24231
H2O + (CH3)3N + 2 Fe(III)-[cytochrome c] <=> 3 H+ + (CH3)3NO + 2 Fe(II)-[cytochrome c]
  24236, rxn49608; Rhea 24236, 24237, 24238, 24239; not balanced as written (CPDFORMERROR)
AMP + Sulfite + Sulfur-Acceptors <=> H+ + APS + Donor-H2
  24240, rxn49609; Rhea 24240, 24241, 24242, 24243; not balanced as written (CI:2)
H+ + (3E)-2-oxohex-3-enedioate => CO2 + Oxopent-4-enoate
  24260, rxn49610; Rhea 24260, 24261, 24262, 24263
NADPH + O2 + H+ + Mg-protoporphyrin IX 13-monomethyl ester => H2O + NADP + Mg-13(1)-hydroxyprotoporphyrin 13-monomethyl ester
  24272, rxn49611; Rhea 24272, 24273, 24274, 24275
FMNH2 + 2 Cob(II)yrinate diamide => FMN + 3 H+ + 2 cob(I)yrinate a,c diamide
  24300, rxn49612; dG'0 -20.2 +/- 2.1 kcal/mol (dGPredictor); Rhea 24300, 24301, 24302, 24303; not balanced as written (MI:-:-2/H:-1|CI:-1)
Glycine + H+ + (R)-N(6)-lipoyl-L-lysyl-[glycine-cleavage complex H protein] <=> CO2 + (R)-N(6)-(S(8)-aminomethyldihydrolipoyl)-L-lysyl-[glycine-cleavage complex H protein]
  24304, rxn49613; Rhea 24304, 24305, 24306, 24307; not balanced as written (CPDFORMERROR)
O2 + 25-Hydroxycholesterol + reduced [NADPH--hemoprotein reductase] <=> H2O + H+ + 7alpha,25-Dihydroxycholesterol + oxidized [NADPH--hemoprotein reductase]
  24308, rxn49614; Rhea 24308, 24309, 24310, 24311; not balanced as written (CPDFORMERROR)
S-Adenosyl-L-methionine + L-lysyl-[cytochrome c] <=> S-Adenosyl-homocysteine + H+ + N(6)-methyl-L-lysyl-[cytochrome c]
  24312, rxn49615; Rhea 24312, 24313, 24314, 24315; not balanced as written (CPDFORMERROR)
O2 + reduced [NADPH--hemoprotein reductase] + an L-polyhomomethionine <=> H2O + 2 H+ + oxidized [NADPH--hemoprotein reductase] + an L-N-hydroxypolyhomomethionine
  24320, rxn49616; Rhea 24320, 24321, 24322, 24323; not balanced as written (CPDFORMERROR)
ATP + CoA + a carboxylate <=> PPi + AMP + H+ + an acyl-CoA
  24336, rxn49617; Rhea 24336, 24337, 24338, 24339
a 1-acyl-sn-glycero-3-phosphocholine <=> a 2-acyl-sn-glycero-3-phosphocholine
  24356, rxn49618; Rhea 24356, 24357, 24358, 24359
H2O + NAD + N(6)-(2-hydroxyisobutanoyl)-L-lysyl-[protein] <=> Nicotinamide + 2''-O-(2-hydroxyisobutanoyl)-ADP-D-ribose + L-lysyl-[protein]
  24364, rxn49619; Rhea 24364, 24365, 24366, 24367; not balanced as written (CPDFORMERROR)
H2O + N(4)-[6-(N-acetyl-alpha-D-glucosaminyl-1-phospho)-alpha-D-mannosyl-(1->2)-alpha-D-mannosyl-(glycan)]-L-asparaginyl-[protein] <=> H+ + N-Acetyl-D-glucosamine + N(4)-[6-phospho-alpha-D-mannosyl-(1->2)-alpha-D-mannosyl-(glycan)]-L-asparaginyl-[protein]
  24372, rxn49620; Rhea 24372, 24373, 24374, 24375; not balanced as written (CPDFORMERROR)
Streptidine 6-phosphate + dTDP-L-dihydrostreptose <=> H+ + dTDP + O-1,4-alpha-L-Dihydrostreptosyl-streptidine 6-phosphate
  24392, rxn49621; Rhea 24392, 24393, 24394, 24395
scytalone => H2O + 1,3,8-Naphthalenertriol
  24396, rxn49622; Rhea 24396, 24397, 24398, 24399
H2O + N-terminal N-formyl-L-methionyl-[peptide] <=> Formate + N-terminal L-methionyl-[peptide]
  24420, rxn49623; Rhea 24420, 24421, 24422, 24423; not balanced as written (CPDFORMERROR)
2 GSH + L-dehydroascorbate <=> L-Ascorbate + H+ + Oxidized glutathione
  24424, rxn49624; Rhea 24424, 24425, 24426, 24427
GDP-beta-L-fucose + N(4)-{beta-D-GlcNAc-(1->2)-alpha-D-Man-(1->3)-[beta-D-GlcNAc-(1->2)-alpha-D-Man-(1->6)]-beta-D-Man-(1->4)-beta-D-GlcNAc-(1->4)-beta-D-GlcNAc}-L-asparaginyl-[protein] <=> GDP + H+ + N(4)-{beta-D-GlcNAc-(1->2)-alpha-D-Man-(1->3)-[beta-D-GlcNAc-(1->2)-alpha-D-Man-(1->6)]-beta-D-Man-(1->4)-beta-D-GlcNAc-(1->4)-[(1->4)-alpha-L-Fuc]-beta-D-GlcNAc}-L-asparaginyl-[protein]
  24444, rxn49625; Rhea 24444, 24445, 24446, 24447; not balanced as written (CPDFORMERROR)
UDP-glucose + Enterobactin => UDP + H+ + monoglucosyl-enterobactin
  24448, rxn49626; dG'0 -14.0 +/- 0.7 kcal/mol (eQuilibrator); MetaCyc RXN-20004; Rhea 24448, 24449, 24450, 24451
S-Adenosyl-L-methionine + L-glutamyl-[protein] <=> S-Adenosyl-homocysteine + [protein]-L-glutamate 5-O-methyl ester
  24452, rxn49627; Rhea 24452, 24453, 24454, 24455; not balanced as written (CPDFORMERROR)
H2O + Isopentenyldiphosphate + 2 oxidized [2Fe-2S]-[ferredoxin] <=> 2 H+ + 1-Hydroxy-2-methyl-2-butenyl 4-diphosphate + 2 reduced [2Fe-2S]-[ferredoxin]
  24488, rxn49628; Rhea 24488, 24489, 24490, 24491; not balanced as written (CPDFORMERROR)
O2 + 2 H+ + 20-Oxo-5-O-beta-mycaminosyltylactone + 2 reduced [2Fe-2S]-[ferredoxin] <=> H2O + 5-O-beta-D-Mycaminosyltylonolide + 2 oxidized [2Fe-2S]-[ferredoxin]
  24524, rxn49629; Rhea 24524, 24525, 24526, 24527; not balanced as written (CPDFORMERROR)
D-Glucose + Sulfur-Acceptors <=> 2 H+ + Gluconolactone + Donor-H2
  24540, rxn49630; Rhea 24540, 24541, 24542, 24543; not balanced as written (CI:2)
H2O + O2 + L-lysyl-[protein] <=> NH3 + H2O2 + (S)-2-amino-6-oxohexanoyl-[protein]
  24544, rxn49631; Rhea 24544, 24545, 24546, 24547; not balanced as written (CPDFORMERROR)
H2O + H+ + an N(6)-acyl-L-lysine <=> L-Lysine + a carboxylate
  24548, rxn49632; Rhea 24548, 24549, 24550, 24551
H2O + a 6-phospho-beta-D-galactoside <=> Alcohol + 6-Phospho-D-galactose
  24568, rxn49633; Rhea 24568, 24569, 24570, 24571
NADPH + O2 + L-Arginine + H+ => H2O + NADP + L-hydroxyarginine
  24660, rxn49634; Rhea 24660, 24661, 24662, 24663
H2O + N-formylmethanofuran => Formate + MFR
  24686, rxn49635; Rhea 24686, 24687, 24688, 24689
kdo2-lipid a + a 1,2-diacyl-sn-glycero-3-phosphoethanolamine <=> a 1,2-diacyl-sn-glycerol + 7-O-[2-aminoethoxy(hydroxy)phosphoryl]-alpha-Kdo-(2->4)-alpha-Kdo-(2->6)-lipid A
  24698, rxn49636; Rhea 24698, 24699, 24700, 24701
NADPH + O2 + H+ + L-methionyl(44)-[F-actin] <=> H2O + NADP + L-methionyl(44)-(R)-S-oxide-[F-actin]
  24722, rxn49637; Rhea 24722, 24723, 24724, 24725; not balanced as written (CPDFORMERROR)
S-Adenosyl-L-methionine + N-demethylindolmycin <=> S-Adenosyl-homocysteine + H+ + indolmycin
  24726, rxn49638; Rhea 24726, 24727, 24728, 24729
2 NADP + TETRA-H-BIOPTERIN <=> 2 NADPH + 2 H+ + 6-Pyruvoyltetrahydropterin
  24738, rxn49639; dG'0 14.0 +/- 0.7 kcal/mol (eQuilibrator); Rhea 24738, 24739, 24740, 24741
L-Methionine <=> MTTL + 2-aminobut-2-enoate
  24746, rxn49640; Rhea 24746, 24747, 24748, 24749
Primary fluorescent chlorophyll catabolite + 2 oxidized [2Fe-2S]-[ferredoxin] <=> 3 H+ + red chlorophyll catabolite + 2 reduced [2Fe-2S]-[ferredoxin]
  24752, rxn49641; Rhea 24752, 24753, 24754, 24755; not balanced as written (CPDFORMERROR)
NADPH + O2 + H+ + Pheophorbide a => NADP + red chlorophyll catabolite
  24756, rxn49642; Rhea 24756, 24757, 24758, 24759
NAD + 7(1)-hydroxychlorophyllide a <=> NADH + H+ + chlorophyllide b
  24768, rxn49643; Rhea 24768, 24769, 24770, 24771
NADP + 7(1)-hydroxychlorophyllide a <=> NADPH + H+ + chlorophyllide b
  24772, rxn49644; Rhea 24772, 24773, 24774, 24775
H2O + DMAPP + 2 oxidized [2Fe-2S]-[ferredoxin] <=> 2 H+ + 1-Hydroxy-2-methyl-2-butenyl 4-diphosphate + 2 reduced [2Fe-2S]-[ferredoxin]
  24825, rxn49645; Rhea 24825, 24826, 24827, 24828; not balanced as written (CPDFORMERROR)
UDP-glucose + Pelargonidin 3-O-rutinoside => UDP + H+ + pelargonidin 3-O-rutinoside 5-O-beta-D-glucoside
  24861, rxn49646; dG'0 -18.1 +/- 0.5 kcal/mol (eQuilibrator); Rhea 24861, 24862, 24863, 24864
O2 + 2-Oxoglutarate + 16-Methoxy-2,3-dihydro-3-hydroxytabersonine => CO2 + Succinate + 11-O-Demethyl-17-O-deacetylvindoline
  24865, rxn49647; Rhea 24865, 24866, 24867, 24868
L-Sorbose + Sulfur-Acceptors <=> 2 H+ + L-Sorbosone + Donor-H2
  24878, rxn49648; Rhea 24878, 24879, 24880, 24881; not balanced as written (CI:2)
L-Cystathionine => L-Cysteine + 2-aminobut-2-enoate
  24910, rxn49649; Rhea 24910, 24911, 24912, 24913
L-Homoserine => H2O + 2-aminobut-2-enoate
  24919, rxn49650; Rhea 24919, 24920, 24921, 24922
H2O + ATP + 1,6-Anhydro-N-acetyl-beta-muramate <=> ADP + H+ + MurNAc 6-phosphate
  24952, rxn49651; Rhea 24952, 24953, 24954, 24955
H2O + N-Acetyl-beta-muramate 6-phosphate <=> D-Lactate + N-acetyl-beta-D-glucosamine 6-phosphate
  24956, rxn49652; dG'0 -1.6 +/- 0.7 kcal/mol (eQuilibrator); Rhea 24956, 24957, 24958, 24959
O2 + 3 Ca2+ + Oplophorus luciferin + apo-[aequorin] <=> CO2 + [excited state blue fluorescent protein]
  24960, rxn49653; Rhea 24960, 24961, 24962, 24963; not balanced as written (CPDFORMERROR)
O2 + 2 H+ + Calcitriol + 2 Reduced adrenodoxin <=> H2O + 2 Oxidized adrenodoxin + calcitetrol
  24964, rxn49654; Rhea 24964, 24965, 24966, 24967; not balanced as written (CPDFORMERROR)
O2 + 2 H+ + Calcidiol + 2 Reduced adrenodoxin <=> H2O + 2 Oxidized adrenodoxin + secalciferol
  24968, rxn49655; Rhea 24968, 24969, 24970, 24971; not balanced as written (CPDFORMERROR)
O2 + 2 H+ + 2 Reduced adrenodoxin + calcitetrol <=> 2 H2O + 2 Oxidized adrenodoxin + (1S)-1,25-dihydroxy-24-oxocalciol
  24972, rxn49656; Rhea 24972, 24973, 24974, 24975; not balanced as written (CPDFORMERROR)
O2 + 2 H+ + 2 Reduced adrenodoxin + (1S)-1,25-dihydroxy-24-oxocalciol <=> H2O + 2 Oxidized adrenodoxin + (1S)-1,23,25-trihydroxy-24-oxocalciol
  24976, rxn49657; Rhea 24976, 24977, 24978, 24979; not balanced as written (CPDFORMERROR)
O2 + 2 H+ + 2 Reduced adrenodoxin + (1S)-1,23-dihydroxy-24,25,26,27-tetranorcalciol <=> 2 H2O + 2 Oxidized adrenodoxin + (1S)-1-hydroxy-23-oxo-24,25,26,27-tetranorcalciol
  24984, rxn49658; Rhea 24984, 24985, 24986, 24987; not balanced as written (CPDFORMERROR)
O2 + H+ + 2 Reduced adrenodoxin + (1S)-1-hydroxy-23-oxo-24,25,26,27-tetranorcalciol <=> H2O + 2 Oxidized adrenodoxin + Calcitroic acid
  24988, rxn49659; Rhea 24988, 24989, 24990, 24991; not balanced as written (CPDFORMERROR)
O2 + L-Phenylalanine + reduced [NADPH--hemoprotein reductase] <=> H2O + 2 H+ + N-Hydroxy-L-phenylalanine + oxidized [NADPH--hemoprotein reductase]
  24992, rxn49660; Rhea 24992, 24993, 24994, 24995; not balanced as written (CPDFORMERROR)
O2 + N-Hydroxy-L-phenylalanine + reduced [NADPH--hemoprotein reductase] <=> H2O + H+ + N,N-Dihydroxy-L-phenylalanine + oxidized [NADPH--hemoprotein reductase]
  24996, rxn49661; Rhea 24996, 24997, 24998, 24999; not balanced as written (CPDFORMERROR)
O2 + L-Tryptophan + reduced [NADPH--hemoprotein reductase] <=> H2O + 2 H+ + N-Hydroxy-L-tryptophan + oxidized [NADPH--hemoprotein reductase]
  25005, rxn49662; Rhea 25005, 25006, 25007, 25008; not balanced as written (CPDFORMERROR)
O2 + N-Hydroxy-L-tryptophan + reduced [NADPH--hemoprotein reductase] <=> H2O + H+ + N,N-Dihydroxy-L-tryptophan + oxidized [NADPH--hemoprotein reductase]
  25009, rxn49663; Rhea 25009, 25010, 25011, 25012; not balanced as written (CPDFORMERROR)
H2O + ADP-D-ribose 1''-phosphate => Phosphate + ADPribose
  25029, rxn49664; dG'0 -3.7 +/- 0.4 kcal/mol (eQuilibrator); Rhea 25029, 25030, 25031, 25032
ATP + L-Seryl-tRNA(Sec) <=> ADP + O-phospho-L-seryl-tRNA(Sec)
  25037, rxn49665; Rhea 25037, 25038, 25039, 25040; not balanced as written (CPDFORMERROR)
H2O + Selenophosphate + O-phospho-L-seryl-tRNA(Sec) <=> 2 Phosphate + L-Selenocysteinyl-tRNA(Sec)
  25041, rxn49666; Rhea 25041, 25042, 25043, 25044; not balanced as written (CPDFORMERROR)
13(S)-HPOT => H2O + (9Z,13S,15Z)-12,13-epoxyoctadeca-9,11,15-trienoate
  25074, rxn49667; Rhea 25074, 25075, 25076, 25077
Butyryl-CoA + Sulfur-Acceptors <=> 2 H+ + Crotonyl-CoA + Donor-H2
  25164, rxn49668; Rhea 25164, 25165, 25166, 25167; not balanced as written (CI:2)
H2O + Ngamma-Monomethyl-L-arginine => Methanamine + Citrulline
  25173, rxn49669; Rhea 25173, 25174, 25175, 25176
ATP + N-acetyl-D-mannosamine <=> ADP + H+ + N-acetyl-D-mannosamine 6-phosphate
  25253, rxn49670; dG'0 -2.7 +/- 0.4 kcal/mol (eQuilibrator); Rhea 25253, 25254, 25255, 25256
N-Acetyl-D-glucosamine 6-phosphate <=> N-acetyl-D-mannosamine 6-phosphate
  25257, rxn49671; dG'0 1.3 +/- 0.6 kcal/mol (eQuilibrator); Rhea 25257, 25258, 25259, 25260
O2 + Supraene + reduced [NADPH--hemoprotein reductase] <=> H2O + H+ + Squalene 2,3-oxide + oxidized [NADPH--hemoprotein reductase]
  25282, rxn49672; Rhea 25282, 25283, 25284, 25285; not balanced as written (CPDFORMERROR)
3 O2 + Lanosterol + 3 reduced [NADPH--hemoprotein reductase] <=> 4 H2O + Formate + 4 H+ + 4,4-Dimethyl-5alpha-cholesta-8,14,24-trien-3beta-ol + 3 oxidized [NADPH--hemoprotein reductase]
  25286, rxn49673; Rhea 25286, 25287, 25288, 25289; not balanced as written (CPDFORMERROR)
H2O + L-Cysteinyl-tRNA(Cys) <=> H+ + L-Cysteine + tRNA(Cys)
  25334, rxn49674; Rhea 25334, 25335, 25336, 25337; not balanced as written (MI:C:-10/H:-15/O:-13/P:-2/R:-1|CI:2)
Urea <=> NH3 + Cyanate
  25338, rxn49675; Rhea 25338, 25339, 25340, 25341
H2O + Urea => NH3 + Carbamate
  25342, rxn49676; Rhea 25342, 25343, 25344, 25345
H2O + D-tyrosyl-tRNA-Tyr <=> D-Tyrosine + tRNA(Tyr)
  25347, rxn49677; Rhea 25347, 25348, 25349, 25350; not balanced as written (MI:C:-18/H:-23/N:-6/O:-18/P:-3|CI:2)
H2O + L-cysteinyl-tRNA(Pro) <=> H+ + L-Cysteine + tRNA(Pro)
  25351, rxn49678; Rhea 25351, 25352, 25353, 25354; not balanced as written (CPDFORMERROR)
(3Z)-phycoerythrobilin + 2 oxidized 2[4Fe-4S]-[ferredoxin] <=> 4 H+ + Biliverdin + 2 reduced 2[4Fe-4S]-[ferredoxin]
  25359, rxn49679; Rhea 25359, 25360, 25361, 25362; not balanced as written (CPDFORMERROR)
a 2-hydroxy-3-methyl fatty acyl-CoA <=> Formyl-CoA + a 2-methyl-branched fatty aldehyde
  25375, rxn49680; Rhea 25375, 25376, 25377, 25378
O2 + 2 H+ + strcoa + Donor-H2 <=> 2 H2O + Oleoyl-CoA + Sulfur-Acceptors
  25416, rxn49681; Rhea 25416, 25417, 25418, 25419; not balanced as written (CI:-2)
2 H2O + 2 ATP + 3-Hydroxybenzoyl-CoA + Donor-H2 <=> 2 ADP + 2 Phosphate + Sulfur-Acceptors + 3-hydroxycyclohexa-1,5-diene-1-carbonyl-CoA
  25420, rxn49682; Rhea 25420, 25421, 25422, 25423; not balanced as written (CI:-2)